# Central nervous system
Organism: Homo sapiens
Source: UniProt tissue, tissue

Members (40):
- AK6, ARHGEF40, ATL1, ATL3, ATXN10, BEX1, BEX2, CA10, CACNA1B, CACNA2D1, CACNB1, GALR2, GFRA3, GJC2, GPR142, GPR3, GPR37L1, GPRIN1, HEY1, HPSE2, ID2, LINGO1, MAPT, MICU3, MRGPRX2, NPB, NRP1, OCIAD1, PAX2, PTPRZ1, RASL10A, RIC3, RNF19A, RORA, SACS, SLC25A33, SNCA, STARD9, STH, ULK3